Data on one enzyme class from the literature (BRENDA) (part 1 of 6)
Reaction: 1-alkyl-2-acetyl-sn-glycero-3-phosphocholine + H2O = 1-alkyl-sn-glycero-3-phosphocholine + acetate
Reaction and mechanism in Homo sapiens: 1-alkyl-2-acetyl-sn-glycero-3-phosphocholine + H2O = 1-alkyl-sn-glycero-3-phosphocholine + acetate (the enzyme possesses both acetylhydrolase and transacetylase activities which remove PAF and its ether-linked analogues from LDL-particles upon LDL oxidation) [Tsoukatos 2001]; 1-alkyl-2-acetyl-sn-glycero-3-phosphocholine + H2O = 1-alkyl-sn-glycero-3-phosphocholine + acetate (stereochemistry) [Min 2001]; 1-alkyl-2-acetyl-sn-glycero-3-phosphocholine + H2O = 1-alkyl-sn-glycero-3-phosphocholine + acetate (the catalytic triad of the extracellular plasma enzyme form is of the alpha/beta-hydrolase type) [Tjoelker 2000]; 1-alkyl-2-acetyl-sn-glycero-3-phosphocholine + H2O = 1-alkyl-sn-glycero-3-phosphocholine + acetate (hydrolysis and inactivation of the lipid mediator platelet-activating factor PAF and/or oxidized phospholipids) [Serban 2002]; 1-alkyl-2-acetyl-sn-glycero-3-phosphocholine + H2O = 1-alkyl-sn-glycero-3-phosphocholine + acetate (mechanism, substrates can only bind in the aqueous phase to the active site of the plasma isozyme at the membrane-water interphase, catalytic triad is formed by Ser273, His351, and Asp296) [Karasawa 2003]
Natural substrates and products in Homo sapiens: 1-O-alkyl-2-acetyl-sn-glycero-3-phosphocholine + H2O -> ? (i.e. PAF) [Stafforini 1993]; 1-O-alkyl-2-acetyl-sn-glycero-3-phosphocholine + H2O -> ? (the substrate mediates a wide spectrum of actions, including hypotension, changes in smooth muscle tone, vascular permeability, signalling in inflammation and allergy. The intracelluar form of the enzyme regulates the accumulation of the substrate, e.g. in macrophages and platelets) [Stafforini 1993]; 1-O-alkyl-2-acetyl-sn-glycero-3-phosphocholine + H2O -> ? [Jarvi 1993]; 1-O-alkyl-2-acetyl-sn-glycero-3-phosphocholine + H2O -> ? (the enzyme abolishes the inflammatory effects of the substrate on leukocytes and the vasculature) [Tjoelker 1995]; 2-acetyl-1-hexadecyl-sn-glycero-3-phosphocholine + H2O -> 1-hexadecyl-sn-glycero-3-phosphocholine + acetate (i.e. platelet-activation factor) [Moon 2003, Yasuda 2001, Tsimihodimos 2002]; isozyme II activity is 3fold increased insubjects suffering meningitis [Moon 2003]; 2-acetyl-1-hexadecyl-sn-glycero-3-phosphocholine + 1-O-hexadecanoyl-sn-glycero-3-phosphocholine -> 1-hexadecyl-sn-glycero-3-phosphocholine + 2-acetyl-1-hexadecanoyl-sn-glycero-3-phosphocholine (transacetylation) [Tsoukatos 2001]; 2-acetyl-1-hexadecyl-sn-glycero-3-phosphocholine + 1-O-hexadecyl-sn-glycero-3-phosphocholine -> 1-hexadecyl-sn-glycero-3-phosphocholine + 2-acetyl-1-hexadecyl-sn-glycero-3-phosphocholine (the transacetylase activity may acetylate extracellular lyso-PAF into biologically active PAF) [Tsoukatos 2001]; 2-acetyl-1-hexadecyl-sn-glycero-3-phosphocholine + H2O -> 1-hexadecyl-sn-glycero-3-phosphocholine + acetate (i.e. platelet-activation factor, biological inactivation by deacetylation) [Tsoukatos 2001]; the enzyme is associated to low-density lipoprotein LDL particles, both enzyme activities, acetylhydrolase and transacetylase, decrease during LDL oxidation [Tsoukatos 2001]; 2-acetyl-1-alkyl-sn-glycero-3-phosphocholine + H2O -> 1-alkyl-sn-glycero-3-phosphocholine + acetate (the enzyme is essential for metabolism of platelet-activation factor and phospholipids, i.e. bioactive lipids that are involved in the pathophysiology of arherosclerosis) [Eisaf 2003]; the enzyme is associated mainly with LDL containing apolipoprotein B, a small portion is also associated with HDL particles which play a predominantly antiatherogenic role [Eisaf 2003]; plasma isozyme is bound to LDL and HDL particles [Min 2001]; 2-acetyl-1-alkyl-sn-glycero-3-phosphocholine + H2O -> 1-alkyl-sn-glycero-3-phosphocholine + acetate (i.e. platelet-activation factor, hydrolysis of sn-2 ester bond of platelet-activating factor PAF and related inflammatory phospholipids, attenuation of their bioactivity, the beta-subunit of intracellular isozyme type II is encoded by gene LIS1, mutations of which cause Miller-Dieker lissencephaly) [Tjoelker 2000]
Natural substrates and products in Homo sapiens: 2-acetyl-1-O-alkyl-sn-glycero-3-phosphoric acid + H2O -> 1-O-alkyl-sn-glycero-3-phosphoric acid + acetate [Tjoelker 2000]; enzyme level in vivo is linked to the LDL-level, physiological functions of isozymes, overview, the beta-subunit of isozyme Ib interacts with tubulin and with microtubule-associated proteins [Tjoelker 2000]; 2-acetyl-1-alkyl-sn-glycero-3-phosphocholine + H2O -> 1-alkyl-sn-glycero-3-phosphocholine + acetate (i.e. platelet-activation factor, a mediator of several vascular and inflammatory diseases) [Biancone 2003]; 2-acetyl-1-alkyl-sn-glycero-3-phosphocholine + H2O -> 1-alkyl-sn-glycero-3-phosphocholine + acetate (i.e. platelet-activation factor) [Caslake 2003, Arai 2002]; the plasma isozyme is associated with LDL, 80%, and HDL, 15-20%, and VLDL, below 5%, particles, where it seems to be independently regulated and to have distinct roles in artherosclerosis, LDL-associated enzyme has a protective role in artheriosclerosis, regulation of lipoprotein-associated enzyme in vivo, overview [Caslake 2003]; substrate specificity, mammalian isozyme II possesses transacetylase activity as well [Arai 2002]; 2-acetyl-1-alkyl-sn-glycero-3-phosphocholine + H2O -> 1-alkyl-sn-glycero-3-phosphocholine + acetate (enzyme plays an important role in inflammatory diseases and artherosclerosis, and is involved in non-insulin dependent diabetes mellitus, the level of free, LDL- and/or HDL-associated enzyme is important, overview) [Serban 2002]; 2-acetyl-1-alkyl-sn-glycero-3-phosphocholine + H2O -> 1-alkyl-sn-glycero-3-phosphocholine + acetate (i.e. platelet-activation factor, the enzyme converts the proinflammatory autocoid platelet-activating factor PAF into biologically inactive lyso-PAF, by the removal of the sn-2 acetyl group) [Marques 2002]; individuals with primary heterozygous or homozygous familial hypercholesterolemia show enhanced plasma enzyme activity compared to normolipidemic controls, thereby the level of plasma LDL, to which the enzyme is associated, is increased as well as the enzyme activity per LDL particle, level and activity of HDL-associated enzyme is unaltered [Tsimihodimos 2002]; 2-acetyl-1-alkyl-sn-glycero-3-phosphocholine + H2O -> 1-alkyl-sn-glycero-3-phosphocholine + acetate [Karasawa 2003]; HDL-associated plasma isozyme may be involved in the protective role of HDL in artherosclerosis, plasma enzyme is associated to LDL, preferably LDL-5 and VLDL-1 particles, the enzyme contributes to the oxidation of LDL in increasing the content of lysoPAF, inflammatory and vascular diseases alter the plasma isozyme activity, enzyme is involved in several diseases and deficiencies, overview [Karasawa 2003]
Natural substrates and products in Homo sapiens: 1-O-alkyl-2-acetyl-sn-glycero-3-phosphocholine + H2O -> 1-O-alkyl-sn-glycero-3-phosphocholine + acetate (inactivation of platelet-activating factor, up-regulation of enzyme by pioglitazone reduces cell elongation) [Sumita 2004]; 1-O-alkyl-2-acetyl-sn-glycero-3-phosphocholine + H2O -> 1-O-alkyl-sn-glycero-3-phosphocholine + acetate (regulation of platelet-activating factor, enzyme could play an important role in the development or down regulation of inflammation in acute respiratory distress syndrome) [Nakos 2005]; oxidized phospholipids + H2O -> ? [Nakos 2005]; 1-O-alkyl-2-acetyl-sn-glycero-3-phosphocholine + H2O -> 1-alkyl-sn-glycero-3-phosphocholine + acetate (regulation of platelet-activating factor) [Stafforini 2006]; F2-isoprostane phospholipid + H2O -> F2-isoprostane + phospholipid (plays key roles in the hydrolysis of F2-isoprostanes esterified on phospholipids in vivo, involved in oxidative stress response) [Stafforini 2006]; PAF acetylhydrolases play key roles in the hydrolysis of F2-isoprostanes esterified on phospholipids in vivo [Stafforini 2006]; phospholipids + H2O -> ? (hydrolyzes sn-2-ester bonds of fragmented or oxidized phospholipids, enzyme deficiency results in an increased risk of stroke, coronary artery disease, atherosclerotic occlusive disease, and abdominal aortic aneurysm) [Ishihara 2004]; 1-O-alkyl-2-acetyl-sn-glycero-3-phosphocholine + H2O -> 1-O-alkyl-sn-glycero-3-phosphocholine + acetate (regulation of platelet-activating factor, anti-inflammatory enzyme) [Vinson 2005]; 1-O-alkyl-2-acetyl-sn-glycero-3-phosphocholine + H2O -> 1-O-alkyl-sn-glycero-3-phosphocholine + acetate (regulation of platelet-activating factor) [Papavasiliou 2005, Quistad 2005]; 1-O-alkyl-2-acetyl-sn-glycero-3-phosphocholine + H2O -> 1-O-alkyl-sn-glycero-3-phosphocholine + acetate (regulation of platelet-activating factor, important role in inflammation and in atherosclerotic processes related to the metabolic syndrome) [Rizos 2005]; enzyme activity is suggested to be an important marker for atherogenicity [Rizos 2005]; oxidized phospholipids + H2O -> ? (degradation of oxidized phospholipids formed during the oxidative modification of low-density lipoprotein) [Rizos 2005]; blood plasma PAF-AH plays an antiinflammatory role in the pathogenesis of human diseases such as asthma and septic shock [Karasawa 2006]; platelet-activating factor acetylhydrolase serves as a decapacitation factor [Zhu 2006]; 1-O-alkyl-2-acetyl-sn-glycero-3-phosphocholine + H2O -> 1-O-alkyl-sn-glycero-3-phosphocholine + acetate (intracellular PAF catabolism by PAF acetylhydrolase counteracts continual PAF synthesis) [Chen 2007]
Natural substrates and products in Homo sapiens: platelet activating factor acetylhydrolase (paf-ah), a potent regulator of platelet activating factor activity, plays an important role in various physiological and pathophysiological functions including development, reproduction, inflammation, hemostasis, and apoptosis [Scott 2007]; PAF-AH II exerts strong neuroprotective effects against ischemic injury [Umemura 2007]; 1-O-alkyl-2-acetyl-sn-glycero-3-phosphocholine + H2O -> 1-O-alkyl-sn-glycero-3-phosphocholine + acetate (platelet-activating factor; product: lyso-platelet-activating factor) [Schmidt 2008, Tsoukatos 2008]; 1-alkyl-2-acetyl-sn-glycero-3-phosphocholine + H2O -> 1-alkyl-sn-glycero-3-phosphocholine + acetate [Stafforini 2009]; platelet-activating factor + H2O -> lyso-platelet-activating factor + acetate [Stafforini 2009, Gomes 2008]; platelet-activating factor + H2O -> ? [Gardner 2008, Samanta 2008]; 1-O-hexadecyl-2-O-acetyl-sn-glycero-3-phosphocholine + H2O -> 1-O-hexadecyl-sn-glycero-3-phosphocholine + acetate [Howard 2011]; the type 1 PAF acetylhydrolase is one of three mammalian family members of the group 7 phospholipase A2 family, a family that is unique in that all members require a short sn-2 ester such as the acetyl ester of PAF [Zhou 2011]; platelet activating factor + H2O -> acetate + deacetylated platelet activating factor (erythrocyte and plasma PAF acetylhydrolases) [Zhou 2011]
Substrates and products in Homo sapiens: 1-O-alkyl-2-acetyl-sn-glycero-3-phosphocholine + H2O -> 1-O-alkyl-sn-glycero-3-phosphocholine + acetate (i.e. PAF) [Stafforini 1993, Jarvi 1993, Stafforini 1987]; 1-palmitoyl-2-oxopentanoyl-sn-glycero-3-phosphocholine + H2O -> 1-palmitoyl-sn-glycero-3-phosphocholine + 2-oxopentanoate [Stafforini 1993]; the erythrocyte enzyme has a marked selectivity for short-chain acyl chains at sn-2 position, the linkage at the sn-1 postion may be of the ester or ether type and does not influence the catalytic effeciency [Stafforini 1993]; 1-hexadecyl-2-acetyl-sn-glycerol-3-phosphocholine + H2O -> 1-hexadecyl-sn-glycerol-3-phosphocholine + acetate (i.e. PAF) [Tjoelker 1995]; 1-hexadecyl-2-glutaryl-sn-glycero-3-phosphocholine + H2O -> 1-hexadecyl-glycero-3-phosphocholine + glutarate [Tjoelker 1995]; 4-(phenylthio)-N-(4-phenyl-2-oxobutyl)azetidin-2-one + H2O -> thiophenol + 3-oxopropanoic acid + 1-amino-4-phenyl-2-butanone [Tew 1998]; 1-O-alkyl-2-butyryl-sn-glycero-3-phosphocholine + H2O -> 1-O-alkyl-sn-glycero-3-phosphocholine + butanoate [Stafforini 1987]; 1-O-alkyl-2-propionyl-sn-glycero-3-phosphocholine + H2O -> 1-O-alkyl-sn-glycero-3-phosphocholine + propanoate [Stafforini 1987]; 1-acyl-2-linoleoyl-glycero-phosphocholine + H2O -> 2-linoleoyl-glycero-phosphocholine + acylic acid [Moon 2003]; isozyme II from cerebrospinal fluid does not degrade phospholipids with a long chain fatty acyl group at sn-2 position [Moon 2003]; 2-acetyl-1-hexadecyl-sn-glycero-3-phosphocholine + 1-O-hexadecanoyl-sn-glycero-3-phosphocholine -> 1-hexadecyl-sn-glycero-3-phosphocholine + 2-acetyl-1-hexadecanoyl-sn-glycero-3-phosphocholine (transacetylase activity) [Tsoukatos 2001]; 2-acetyl-1-hexadecyl-sn-glycero-3-phosphocholine + 1-O-hexadecyl-sn-glycero-3-phosphocholine -> 1-hexadecyl-sn-glycero-3-phosphocholine + 2-acetyl-1-hexadecyl-sn-glycero-3-phosphocholine (transacetylase activity) [Tsoukatos 2001]; 2-acetyl-1-hexadecyl-sn-glycero-3-phosphocholine + H2O -> 1-hexadecyl-sn-glycero-3-phosphocholine + acetate (i.e. platelet-activation factor PAF) [Tsoukatos 2001]; 2-butanoyl-1-hexadecyl-sn-glycero-3-phosphocholine + 1-O-hexadecyl-sn-glycero-3-phosphocholine -> 1-hexadecyl-sn-glycero-3-phosphocholine + 2-butanoyl-1-hexadecyl-sn-glycero-3-phosphocholine (transacetylase activity, 40% of the activity with PAF) [Tsoukatos 2001]; 2-propionyl-1-hexadecyl-sn-glycero-3-phosphocholine + 1-O-hexadecyl-sn-glycero-3-phosphocholine -> 1-hexadecyl-sn-glycero-3-phosphocholine + 2-propionyl-1-hexadecyl-sn-glycero-3-phosphocholine (transacetylase activity, 73% of the activity with PAF) [Tsoukatos 2001]
Substrates and products in Homo sapiens: 2-valeroyl-1-hexadecyl-sn-glycero-3-phosphocholine + 1-O-hexadecyl-sn-glycero-3-phosphocholine -> 1-hexadecyl-sn-glycero-3-phosphocholine + 2-valeroyl-1-hexadecyl-sn-glycero-3-phosphocholine (transacetylase activity, 17% of the activity with PAF) [Tsoukatos 2001]; cholesteryl acetate is inactive as acetyl donor in the transacetylation reaction [Tsoukatos 2001]; 2-acetyl-1-alkyl-sn-glycero-3-phosphocholine + H2O -> 1-alkyl-sn-glycero-3-phosphocholine + acetate (i.e. platelet-activation factor) [Eisaf 2003, Biancone 2003, Serban 2002, Al-Darmaki 2003, Marques 2002]; 1,2-didecanoyl-sn-glycerol + H2O -> ? [Min 2001]; 1,2-dioctanoyl-sn-glycerol + H2O -> ? [Min 2001]; 1,2-dioctanoylethyleneglycol + H2O -> ? [Min 2001]; 1-acetyl-2-hexadecyl-sn-glycero-3-phosphocholine + H2O -> 2-hexadecyl-sn-glycero-3-phosphocholine + acetate [Min 2001]; 1-decanoyl-rac-glycerol + H2O -> decanoate + glycerol [Min 2001]; 1-octanoyl-rac-glycerol + H2O -> octanoate + glycerol [Min 2001]; 1-oleoyl-2-acetyl-sn-glycerol + H2O -> 1-oleoyl-sn-glycerol + acetate [Min 2001]; 2-acetyl-1-hexadecyl-sn-glycero-3-phosphocholine + H2O -> 1-hexadecyl-sn-glycero-3-phosphocholine + acetate [Min 2001, Al-Darmaki 2003]; 2-acetyl-1-octadecyl-sn-glycero-3-phosphocholine + H2O -> 1-octadecyl-sn-glycero-3-phosphocholine + acetate [Min 2001]; 2-acetyl-3-octadecyl-sn-glycero-1-phosphocholine + H2O -> 3-octadecyl-sn-glycero-1-phosphocholine + acetate [Min 2001]; butyl acetate + H2O -> butanol + acetate [Min 2001]; dibutanoyl-phosphocholine + H2O -> ? [Min 2001]; dibutyryl-phosphocholine + H2O -> ? [Min 2001]; didecanoyl-phosphocholine + H2O -> ? [Min 2001]; dioctanoyl-phosphocholine + H2O -> ? [Min 2001]; methyl butyrate + H2O -> methanol + butyrate [Min 2001]; substrate specificity of isozymes, overview [Min 2001]; octyl acetate + H2O -> octanol + acetate [Min 2001]; triacetylglycerol + H2O -> diacetylglycerol + acetate [Min 2001]; tributyrylglycerol + H2O -> dibutyrylglycerol + butyrate [Min 2001]; trioctanoylglycerol + H2O -> dioctanoylglycerol + octanoate [Min 2001]; 2-acetyl-1-O-alkyl-sn-glycero-3-phosphocholine + H2O -> 1-O-alkyl-sn-glycero-3-phosphocholine + acetate (i.e. platelet-activation factor, hydrolysis of sn-2 ester bond of platelet-activating factor PAF and related inflammatory phospholipids, no activity with the erythrocyte isozyme) [Tjoelker 2000]; 2-acetyl-1-O-alkyl-sn-glycero-3-phosphoethanolamine + H2O -> 1-O-alkyl-sn-glycero-3-phosphoethanolamine + acetate [Tjoelker 2000]

Enzyme: EC 3.1.1.47: 1-alkyl-2-acetylglycerophosphocholine esterase.
Class: Hydrolases > Acting on ester bonds > Carboxylic-ester hydrolases
Synonyms: More, 1-alkyl-2-acetyl-sn-glycero-3-phosphocholine: acetylhydrolase, alkylacetyl-GPC:acetylhydrolase, deacetylase, 1-alkyl-2-acetyllecithin, 1-alkyl-2-acetyllecithin deacetylase, acetylhydrolase, blood platelet-activating factor-acetyl hydrolase, PAF-acetylhydrolase, PAF 2-acylhydrolase, LDL-associated phospholipase A2, LDL-PLA(2), phosphatide 2-acylhydrolase, platelet-activating factor acetylhydrolase, platelet-activating factor acetylhydrolyase, PAF-AH, aspirin hydrolase, 1-alkyl-2-acetylglycerophosphocholine esterase, 2-acetyl-1-alkylglycerophosphocholine esterase, HSD-PLA2, Lissencephaly-1 protein, PAF acetylhydrolase, PAF-AH alpha, PAFAH alpha, Serine dependent phospholipase A2, (PAF)-acetylhydrolase, platelet-activating factor acetylhydrolase II, PAF-AH II, platelet-activating factor-acetylhydrolase, lipoprotein-associated phospholipase A2, lipoprotein-associated platelet-activating factor acetylhydrolase, PAFAH, platelet-activating factor acetyl-hydrolase, platelet-activating factor acetylhadrolase, Lp-PLA2, plasma platelet - activating factor - acetylhydrolase, platelet activating factor acetylhydrolase, PAF acetylhydrolase I, PAF-AH I, PAF acetylhydrolase II, platelet-activating-factor acetylhydrolase, platelet activating factor-acetylhydrolase, platelet-activating factor acetylhydrolases, PAF-acetylhydrolase II, Type II platelet-activating factor-acetylhydrolase, PAF-AH (II), plasma lipoprotein-associated phospholipase A2, intracellular platelet-activating factor acetylhydrolase alpha 2 subunit variant 3, intracellular platelet-activating factor acetylhydrolase alpha 2 subunit variant 2, PAFAH1B2, SpV-2, SpV-3, SpV-4, intracellular platelet-activating factor acetylhydrolase alpha 2 subunit variant 4, intracellular platelet-activating factor acetylhydrolase alpha 2 subunit variant 1, SpV-5, intracellular platelet-activating factor acetylhydrolase alpha 2 subunit variant 5, 1-O-alkyl-2-acetyl-sn-glycero-3-phosphocholine acetylhydrolase, type I platelet-activating factor acetylhydrolase, plasma PAF acetylhydrolase, PLA2G7, lipoprotein-PLA2, PLA2G7 gene, pPAF-AH, SpV-1, PLA2, plasma platelet-activating factor acetylhydrolase, plasma PAF-AH, VIIA phospholipase A2, lipoprotein-associated PLA2, phospholipase A2, lipoprotein associated phospholipase A2, Ca2+-independent phospholipase A2, group VII phospholipase A2, LpPLA2, PAFAH2, group VIII phospholipase A2, plasma platelet activating factor acetylhydrolase, calcium-independent serine lipase Lp-PLA2, Plg7p, group VII PAF acetylhydrolase homolog, platelet-activating factor acetylohydrolase, type I PAF acetylhydrolase, platelet activating factor-acetyl hydrolase, serum platelet-activating factor acetylhydrolase, plasma platelet activating factor-acetylhydrolase, HpPAF-AH
KEGG pathways: Ether lipid metabolism
Protein in Homo sapiens: studied in [Stafforini 1993, Jarvi 1993, Yamada 1994, Tselepis 1995, Tjoelker 1995, Triggiani 1997, Tew 1998, Stafforini 1987, Tsoukatos 2001, Eisaf 2003, Min 2001, Yasuda 2001, Biancone 2003, Caslake 2003, Arai 2002, Serban 2002, Al-Darmaki 2003, Tsimihodimos 2002, Karasawa 2003, Sumita 2004, Vinson 2005, Quistad 2005, Mitsios 2006, Karabina 2006, Karasawa 2006]; studied in [MacRitchie 2007, Zhu 2006, Davis 2007, Chen 2007, Caini 2007, Lerman 2008, Anderson 2008, Schmidt 2008, Rosenson 2008, Stafforini 2009, Brilakis 2008, Lavi 2008, Gardner 2008, Tsoukatos 2008, Gomes 2008, Samanta 2009, Gardner 2010, Pande 2011, Howard 2011, Zhou 2011]; children with meningitis [Moon 2003]; 1 extracellular, secreted plasma enzyme form and an intracellular form, devided into 4 isozyme types, differing in their primary sequences, tissue localizations, subunit compositions, and substrate preferences [Tjoelker 2000]; isozyme II [Marques 2002]; patients with acute respiratory distress syndrome and control subjects, higher enzyme activity in the fluid and plasma of bronchoalveolar lavage from patients suffering from acute respiratory distress syndrome compared with the control group, lower enzyme activity in the cells of bronchoalveolar lavage from patients suffering from acute respiratory distress syndrome compared with the control group [Nakos 2005]; Japanese patients with partial or complete plasma enzyme deficiency and control subjects [Stafforini 2006]; Japanese patients with complete or partial platelet-activating factor acetylhydrolase deficiency [Ishihara 2004]; patients suffering from chronic kidney disease and control subjects, higher enzyme activity in the chronic kidney disease patients group compared with the control group, enzyme activity is increased as a function of disease state [Papavasiliou 2005]; patients suffering from metabolic syndrome and control subjects, higher enzyme activity in the metabolic syndrome patients group compared with the control group [Rizos 2005]; recombinantly expressed in Escherichia coli [Seo 2006]; PAFAH1B2 (P68402) (PAFAH1B2 (P68402): isoform 1; PAFAH1B2 (P68402): isoform 2; PAFAH1B2 (P68402): isoform 3) [Scott 2007]; PAFAH2 (Q99487) [Umemura 2007]; PLA2G7 (Q13093) [Samanta 2008]

References:
[Stafforini 1993] Stafforini, D.M.; Rollins, E.N.; Prescott, S.M.; McIntyre, T.M. The platelet-activating factor acetylhydrolase from human erythrocytes. Purification and properties (1993), J. Biol. Chem., 268, 3857-3865.
[Jarvi 1993] Jarvi, K.; Langlais, J.; Gagnon, C.; Roberts, K.D. Platelet-activating factor acetylhydrolase in the male reproductive tract: origin and properties (1993), Int. J. Androl., 16, 121-127.
[Yamada 1994] Yamada, Y.; Stafforini, D.M.; Imaizumi, T.A.; Zimmermann, G.A.; McIntyre, T.M.; Prescott, S.M. Characterization of the platelet-activating factor acetylhydrolase from human plasma by heterologous expression in Xenopus laevis oocytes (1994), Proc. Natl. Acad. Sci. USA, 91, 10320-10324.
[Tselepis 1995] Tselepis, A.D.; Dentan, C.; Karabina, S.A.P.; Chapman, M.J.; Ninio, E. PAF-degrading acetylhydrolase is preferentially associated with dense LDL and VHDL-1 in human plasma. Catalytic characteristics and relation to the monocyte-derived enzyme (1995), Arterioscler. Thromb. Vasc. Biol., 15, 1764-1773.
[Tjoelker 1995] Tjoelker, L.W.; Wilder, C.; Eberhardt, C.; Stafforini, D.M.; Dietsch, G.; Schimpf, B.; Hooper, S.; Le Tong, H.; Cousens, L.S.; Zimmerman, G.A.; Yamada, Y.; McIntyre, T.M.; Prescott, S.M.; Gray, P.W. Anti-inflammatory properties of a platelet-activating factor acetylhydrolase [see comments (1995), Nature, 374, 549-553.
[Triggiani 1997] Triggiani, M.; De Marino, V.; Sofia, M.; Faraone, S.; Ambrosio, G.; Carratu, L.; Marone, G. Characterization of platelet-activating factor acetylhydrolase in human bronchoalveolar lavage (1997), Am. J. Respir. Crit. Care Med., 156, 94-100.
[Tew 1998] Tew, D.G.; Boyd, H.F.; Ashman, S.A.; Theobald, C.; Leach, C.A. Mechanism of inhibition of LDL phospholipase A2 by monocyclic-beta-lactams. Burst kinetics and the effect of stereochemistry (1998), Biochemistry, 1998, 10087-10093.
[Stafforini 1987] Stafforini, D.M.; Prescott, S.M.; McIntyre, T.M. Human plasma platelet-activating factor acetylhydrolase. Purification and properties (1987), J. Biol. Chem., 262, 4223-4230.
[Moon 2003] Moon, T.C.; Kim, M.S.; Lee, S.J.; Lee, T.Y.; Kwon, S.H.; Baek, S.H.; Chang, H.W. Detection and characterization of 45 kDa platelet activating factor acetylhydrolase in cerebrospinal fluid of children with meningitis (2003), Arch. Pharm. Res., 26, 554-558.
[Tsoukatos 2001] Tsoukatos, D.C.; Liapikos, T.A.; Tselepis, A.D.; Chapman, M.J.; Ninio, E. Platelet-activating factor acetylhydrolase and transacetylase activities in human plasma low-density lipoprotein (2001), Biochem. J., 357, 457-464.
[Eisaf 2003] Eisaf, M.; Tselepis, A.D. Effect of hypolipidemic drugs on lipoprotein-associated platelet activating factor acetylhydrolase. Implication for atherosclerosis (2003), Biochem. Pharmacol., 66, 2069-2073.
[Min 2001] Min, J.H.; Wilder, C.; Aoki, J.; Arai, H.; Inoue, K.; Paul, L.; Gelb, M.H. Platelet-activating factor acetylhydrolases: broad substrate specificity and lipoprotein binding does not modulate the catalytic properties of the plasma enzyme (2001), Biochemistry, 40, 4539-4549.
[Tjoelker 2000] Tjoelker, L.W.; Stafforini, D.M. Platelet-activating factor acetylhydrolases in health and disease (2000), Biochim. Biophys. Acta, 1488, 102-123.
[Yasuda 2001] Yasuda, K.; Okumura, T.; Okada, H.; Nakajima, T.; Aoki, J.; Arai, H.; Inoue, K.; Nishizawa, M.; Ito, S.; Kanzaki, H. Platelet-activating factor acetylhydrolase isoforms I and II in human uterus. Comparisons with pregnant uterus and myoma (2001), Biol. Reprod., 64, 339-344.
[Biancone 2003] Biancone, L.; Cantaluppi, V.; Del Sorbo, L.; Russo, S.; Tjoelker, L.W.; Camussi, G. Platelet-activating factor inactivation by local expression of platelet-activating factor acetyl-hydrolase modifies tumor vascularization and growth (2003), Clin. Cancer Res., 9, 4214-4220.
[Caslake 2003] Caslake, M.J.; Packard, C.J. Lipoprotein-associated phospholipase A2 (platelet-activating factor acetylhydrolase) and cardiovascular disease (2003), Curr. Opin. Lipidol., 14, 347-352.
[Arai 2002] Arai, H.; Koizumi, H.; Aoki, J.; Inoue, K. Platelet-activating factor acetylhydrolase (PAF-AH) (2002), J. Biochem., 131, 635-640.
[Serban 2002] Serban, M.; Tanaseanu, C.; Kosaka, T.; Vidulescu, C.; Stoian, I.; Marta, D.S.; Tanaseanu, S.; Moldoveanu, E. Significance of platelet-activating factor acetylhydrolase in patients with non-insulin-dependent (type 2) diabetes mellitus (2002), J. Cell. Mol. Med., 6, 643-647.
[Al-Darmaki 2003] Al-Darmaki, S.; Schenkein, H.A.; Tew, J.G.; Barbour, S.E. Differential expression of platelet-activating factor acetylhydrolase in macrophages and monocyte-derived dendritic cells (2003), J. Immunol., 170, 167-173.
[Marques 2002] Marques, M.; Pei, Y.; Southall, M.D.; Johnston, J.M.; Arai, H.; Aoki, J.; Inoue, T.; Seltmann, H.; Zouboulis, C.C.; Travers, J.B. Identification of platelet-activating factor acetylhydrolase II in human skin (2002), J. Invest. Dermatol., 119, 913-919.
[Tsimihodimos 2002] Tsimihodimos, V.; Karabina, S.A.; Tambaki, A.P.; Bairaktari, E.; Miltiadous, G.; Goudevenos, J.A.; Cariolou, M.A.; Chapman, M.J.; Tselepis, A.D.; Elisaf, M. Altered distribution of platelet-activating factor-acetylhydrolase activity between LDL and HDL as a function of the severity of hypercholesterolemia (2002), J. Lipid Res., 43, 256-263.
[Karasawa 2003] Karasawa, K.; Harada, A.; Satoh, N.; Inoue, K.; Setaka, M. Plasma platelet activating factor-acetylhydrolase (PAF-AH) (2003), Prog. Lipid Res., 42, 93-114.
[Sumita 2004] Sumita, C.; Maeda, M.; Fujio, Y.; Kim, J.; Fujitsu, J.; Kasayama, S.; Yamamoto, I.; Azuma, J. Pioglitazone induces plasma platelet activating factor-acetylhydrolase and inhibits platelet activating factor-mediated cytoskeletal reorganization in macrophage (2004), Biochim. Biophys. Acta, 1673, 115-121.
[Nakos 2005] Nakos, G.; Kitsiouli, E.; Hatzidaki, E.; Koulouras, V.; Touqui, L.; Lekka, M.E. Phospholipases A2 and platelet-activating-factor acetylhydrolase in patients with acute respiratory distress syndrome (2005), Crit. Care Med., 33, 772-779.
[Stafforini 2006] Stafforini, D.M.; Sheller, J.R.; Blackwell, T.S.; Sapirstein, A.; Yull, F.E.; McIntyre, T.M.; Bonventre, J.V.; Prescott, S.M.; Roberts, L.J.2nd. Release of free F2-isoprostanes from esterified phospholipids is catalyzed by intracellular and plasma platelet-activating factor acetylhydrolases (2006), J. Biol. Chem., 281, 4616-4623.
[Ishihara 2004] Ishihara, M.; Iwasaki, T.; Nagano, M.; Ishii, J.; Takano, M.; Kujiraoka, T.; Tsuji, M.; Hattori, H.; Emi, M. Functional impairment of two novel mutations detected in lipoprotein-associated phospholipase A2 (Lp-PLA2) deficiency patients (2004), J. Hum. Genet., 49, 302-307.
[Vinson 2005] Vinson, S.M.; Rickard, A.; Ryerse, J.S.; McHowat, J. Neutrophil adherence to bladder microvascular endothelial cells following platelet-activating factor acetylhydrolase inhibition (2005), J. Pharmacol. Exp. Ther., 314, 1241-1247.
[Papavasiliou 2005] Papavasiliou, E.C.; Gouva, C.; Siamopoulos, K.C.; Tselepis, A.D. Erythrocyte PAF-acetylhydrolase activity in various stages of chronic kidney disease: effect of long-term therapy with erythropoietin (2005), Kidney Int., 68, 246-255.
[Rizos 2005] Rizos, E.; Tambaki, A.P.; Gazi, I.; Tselepis, A.D.; Elisaf, M. Lipoprotein-associated PAF-acetylhydrolase activity in subjects with the metabolic syndrome (2005), Prostaglandins Leukot. Essent. Fatty Acids, 72, 203-209.
[Quistad 2005] Quistad, G.B.; Fisher, K.J.; Owen, S.C.; Klintenberg, R.; Casida, J.E. Platelet-activating factor acetylhydrolase: selective inhibition by potent n-alkyl methylphosphonofluoridates (2005), Toxicol. Appl. Pharmacol., 205, 149-156.
[Mitsios 2006] Mitsios, J.V.; Vini, M.P.; Stengel, D.; Ninio, E.; Tselepis, A.D. Human platelets secrete the plasma type of platelet-activating factor acetylhydrolase primarily associated with microparticles (2006), Arterioscler. Thromb. Vasc. Biol., 26, 1907-1913.
[Karabina 2006] Karabina, S.; Ninio, E. Plasma PAF-acetylhydrolase: An unfulfilled promise? (2006), Biochim. Biophys. Acta, 1761, 1351-1358.
[Karasawa 2006] Karasawa, K. Clinical aspects of plasma platelet-activating factor-acetylhydrolase (2006), Biochim. Biophys. Acta, 1761, 1359-1372.
[Seo 2006] Seo, H.S.; Kim, J.H.; Nahm, M.H. Platelet-activating factor-acetylhydrolase can monodeacylate and inactivate lipoteichoic acid (2006), Clin. Vaccine Immunol., 13, 452-458.
[MacRitchie 2007] MacRitchie, A.N.; Gardner, A.A.; Prescott, S.M.; Stafforini, D.M. Molecular basis for susceptibility of plasma platelet-activating factor acetylhydrolase to oxidative inactivation (2007), FASEB J., 21, 1164-1176.
[Zhu 2006] Zhu, J.; Massey, J.B.; Mitchell-Leef, D.; Elsner, C.W.; Kort, H.I.; Roudebush, W.E. Platelet-activating factor acetylhydrolase activity affects sperm motility and serves as a decapacitation factor (2006), Fertil. Steril., 85, 391-394.
[Davis 2007] Davis, B.; Koster, G.; Douet, L.J.; Scigelova, M.; Woffendin, G.; Ward, J.M.; Smith, A.; Humphres, J.; Burnand, K.G.; Macphee, C.H.; Postle, A.D. Electrospray ionization mass spectrometry identifies substrates and products of lipoprotein-associated phospholipase A2 in oxidized human low density lipoprotein (2007), J. Biol. Chem., 283, 6428-6437.
[Chen 2007] Chen, J.; Yang, L.; Foulks, J.M.; Weyrich, A.S.; Marathe, G.K.; McIntyre, T.M. Intracellular PAF catabolism by PAF acetylhydrolase counteracts continual PAF synthesis (2007), J. Lipid Res., 48, 2365-2376.
[Caini 2007] Caini, P.; Guerra, C.T.; Giannini, C.; Giannelli, F.; Gragnani, L.; Petrarca, A.; Solazzo, V.; Monti, M.; Laffi, G.; Zignego, A.L. Modifications of plasma platelet-activating factor (PAF)-acetylhydrolase/PAF system activity in patients with chronic hepatitis C virus infection (2007), J. Viral Hepat., 14, 22-28.
[Scott 2007] Scott, B.T.; Olson, N.; Long, G.L.; Bovill, E.G. Novel isoforms of intracellular platelet activating factor acetylhydrolase (PAFAH1b2) in human testis; encoded by alternatively spliced mRNAs (2007), Prostaglandins Other Lipid Mediat., 85, 69-80.
[Umemura 2007] Umemura, K.; Kato, I.; Hirashima, Y.; Ishii, Y.; Inoue, T.; Aoki, J.; Kono, N.; Oya, T.; Hayashi, N.; Hamada, H.; Endo, S.; Oda, M.; Arai, H.; Kinouchi, H.; Hiraga, K. Neuroprotective role of transgenic PAF-acetylhydrolase II in mouse models of focal cerebral ischemia (2007), Stroke, 38, 1063-1068.
[Lerman 2008] Lerman, A.; McConnell, J.P. Lipoprotein-associated phospholipase A2: a risk marker or a risk factor? (2008), Am. J. Cardiol., 101, 11F-22F.
[Anderson 2008] Anderson, J.L. Lipoprotein-associated phospholipase A2: an independent predictor of coronary artery disease events in primary and secondary prevention (2008), Am. J. Cardiol., 101, 23F-33F.
[Schmidt 2008] Schmidt, E.B.; Koenig, W.; Khuseyinova, N.; Christensen, J.H. Lipoprotein-associated phospholipase A2 concentrations in plasma are associated with the extent of coronary artery disease and correlate to adipose tissue levels of marine n-3 fatty acids (2008), Atherosclerosis, 196, 420-424.
[Rosenson 2008] Rosenson, R.S.; Vracar-Grabar, M.; Helenowski, I. Lipoprotein associated phospholipase A2 inhibition reduces generation of oxidized fatty acids: Lp-LPA2 reduces oxidized fatty acids (2008), Cardiovasc. Drugs Ther., 22, 55-58.
[Stafforini 2009] Stafforini, D.M. Biology of platelet-activating factor acetylhydrolase (PAF-AH, lipoprotein associated phospholipase A2) (2009), Cardiovasc. Drugs Ther., 23, 73-83.
[Brilakis 2008] Brilakis, E.S.; Khera, A.; Saeed, B.; Banerjee, S.; McGuire, D.K.; Murphy, S.A.; de Lemos, J.A. Association of lipoprotein-associated phospholipase A2 mass and activity with coronary and aortic atherosclerosis: findings from the Dallas Heart Study (2008), Clin. Chem., 54, 1975-1981.
[Lavi 2008] Lavi, S.; Herrmann, J.; Lavi, R.; McConnell, J.P.; Lerman, L.O.; Lerman, A. Role of lipoprotein-associated phospholipase A2 in atherosclerosis (2008), Curr. Atheroscler. Rep., 10, 230-235.
[Gardner 2008] Gardner, A.A.; Reichert, E.C.; Topham, M.K.; Stafforini, D.M. Identification of a domain that mediates association of platelet-activating factor acetylhydrolase with high density lipoprotein (2008), J. Biol. Chem., 283, 17099-17106.
[Samanta 2008] Samanta, U.; Bahnson, B.J. Crystal structure of human plasma platelet-activating factor acetylhydrolase: structural implication to lipoprotein binding and catalysis (2008), J. Biol. Chem., 283, 31617-31624.
[Tsoukatos 2008] Tsoukatos, D.C.; Brocheriou, I.; Moussis, V.; Panopoulou, C.P.; Christofidou, E.D.; Koussissis, S.; Sismanidis, S.; Ninio, E.; Siminelakis, S. Platelet-activating factor acetylhydrolase and transacetylase activities in human aorta and mammary artery (2008), J. Lipid Res., 49, 2240-2249.
[Gomes 2008] Gomes, M.d.e..B.; Cobas, R.A.; Nunes, E.; Nery, M.; Castro-Faria-Neto, H.C.; Tibirica, E. Serum platelet-activating factor acetylhydrolase activity: a novel potential inflammatory marker in type 1 diabetes (2008), Prostaglandins Other Lipid Mediat., 87, 42-46.
[Samanta 2009] Samanta, U.; Wilder, C.; Bahnson, B.J. Crystallization and preliminary X-ray crystallographic analysis of human plasma platelet activating factor acetylhydrolase (2009), Protein Pept. Lett., 16, 97-100.
[Gardner 2010] Gardner, A.A.; Reichert, E.C.; Alexander, T.S.; Topham, M.K.; Stafforini, D.M. Novel mechanism for regulation of plasma platelet-activating factor acetylhydrolase expression in mammalian cells (2010), Biochem. J., 428, 269-279.
[Pande 2011] Pande, A.H.; Tillu, V.A. Membrane lipid composition differentially modulates the function of human plasma platelet activating factor-acetylhydrolase (2011), Biochim. Biophys. Acta, 1811, 46-56.
[Howard 2011] Howard, K.M.; Abdel-Al, M.; Ditmyer, M.; Patel, N. Lipopolysaccharide and platelet-activating factor stimulate expression of platelet-activating factor acetylhydrolase via distinct signaling pathways (2011), Inflamm. Res., 60, 735-744.
[Zhou 2011] Zhou, G.; Marathe, G.K.; Willard, B.; McIntyre, T.M. Intracellular erythrocyte PAF acetylhydrolase 1 inactivates aspirin in blood (2011), J. Biol. Chem., 286, 34820-34829.